Organism: Pseudomonas aeruginosa PAO1
Location: Cell inner membrane; Multi-pass membrane protein
General function: Involved in lipopolysaccharide transport
Specific function: Part of the ABC transporter complex lptBFG involved in the translocation of lipopolysaccharide (LPS) from the inner membrane to the outer membrane

Protein: Lipopolysaccharide export system permease protein lptG (lptG, PA3827)